salicylate biosynthesis II (MetaCyc pathway; reactions matched in BKMS-react)

- isochorismate synthase (EC 5.4.4.2) [Escherichia coli K-12 entC, menF; Arabidopsis thaliana ICS1, ICS2; Bacillus subtilis subsp. subtilis str. 168 dhbC, menF]: chorismate = isochorismate
   note: natural substrates
   ids: KEGG R01717; MetaCyc ISOCHORSYN-RXN; SABIO-RK 1829; BRENDA BR44348
- no enzyme assigned: isochorismate + L-glutamate + ATP = isochorismoyl-L-glutamate + AMP + diphosphate + H+
   note: natural substrates
   ids: MetaCyc RXN-22683
- no enzyme assigned: isochorismoyl-L-glutamate = salicylate + N-pyruvoyl-L-glutamate
   note: natural substrates
   ids: MetaCyc RXN-22684
Gene names in square brackets are Swiss-Prot proteins with that EC number.